ErbB4 signaling events
Signed pathway graph from NCI-PID. Organism: Homo sapiens.
Genes (22): ADAM17, CBFA2T3, DLG4, ERBB2, ERBB4, FYN, GRB2, GRIN2B, HBEGF, ITCH, JAK2, LRIG1, MDM2, NCOR1, NEDD4, NRG1, STAT5A, STAT5B, TAB2, WWOX, WWP1, YAP1

- ErbB4/ErbB2/neuregulin 1 beta promotes (+) neural crest cell migration (process); cell proliferation (process)
- ERBB2 is released or formed from ErbB4/ErbB2/neuregulin 1 beta
- ErbB4 CYT2/ErbB4 CYT2/neuregulin 1 beta/neuregulin 1 beta promotes (+) cell proliferation (process)
- ITCH activates or gives rise to (+) ErbB4 JM-B/ErbB4 JM-B/neuregulin 1 beta/neuregulin 1 beta; ErbB4/ErbB4/neuregulin 1 beta/neuregulin 1 beta; E4ICDs 0-0
- ErbB4 JM-B/ErbB4 JM-B/neuregulin 1 beta/neuregulin 1 beta activates or gives rise to (+) ErbB4 JM-B/ErbB4 JM-B/neuregulin 1 beta/neuregulin 1 beta; PI3K Class IA family
- ErbB4 JM-B/ErbB4 JM-B/neuregulin 1 beta/neuregulin 1 beta promotes (+) degradation (process)
- ErbB4/ErbB4/HBEGF/HBEGF activates or gives rise to (+) PI3K Class IA family
- Gamma Secretase activates or gives rise to (+) ERBB4; E4ICDs 0-0
- ERBB4 is released or formed from ErbB4 CYT2/ErbB4 CYT2/neuregulin 1 beta/neuregulin 1 beta
- ERBB4 activates or gives rise to (+) MDM2; STAT5A (dimer); ERBB4
- ErbB4/ErbB4 is a complex of ERBB4
- ERK1-2 activates or gives rise to (+) ERK1-2-active
- ErbB4/ErbB2/HBEGF promotes (+) cell proliferation (process)
- ErbB4/ErbB2/betacellulin promotes (+) cell proliferation (process)
- ErbB4/ErbB2/epiregulin suppresses (-) apoptosis (process)
- ErbB4/ErbB2/neuregulin 4 promotes (+) cell proliferation (process)
- ErbB4/ErbB4/betacellulin/betacellulin promotes (+) cell proliferation (process)
- ErbB4/ErbB4/neuregulin 2 beta/neuregulin 2 beta activates or gives rise to (+) PI3K Class IA family
- ErbB4/ErbB4/neuregulin 3/neuregulin 3 suppresses (-) apoptosis (process)
- LRIG1 activates or gives rise to (+) ErbB4/ErbB4/neuregulin 1 beta/neuregulin 1 beta
- NEDD4 activates or gives rise to (+) E4ICDs 0-0
- PSD95 activates or gives rise to (+) ErbB4/ErbB4/neuregulin 1 beta/neuregulin 1 beta/GRB2/SHC
- ErbB4/ErbB4/HBEGF/HBEGF/Prolactin receptor/Prolactin receptor/Prolactin/JAK2 is a complex of JAK2, Prolactin receptor/Prolactin receptor/Prolactin, ErbB4/ErbB4/HBEGF/HBEGF
- mammary epithelium promotes (+) epithelial cell differentiation (process)
- ErbB4/ErbB4/neuregulin 1 beta/neuregulin 1 beta activates or gives rise to (+) STAT5A; PI3K Class IA family; ErbB4/ErbB4/neuregulin 1 beta/neuregulin 1 beta
- ErbB4/ErbB4/neuregulin 1 beta/neuregulin 1 beta promotes (+) cell proliferation (process); heart development (process); degradation (process); axon guidance (process)
- ErbB4/ErbB4/neuregulin 1 beta/neuregulin 1 beta/GRB2/SHC is a complex of GRB2/SHC, ErbB4/ErbB4/neuregulin 1 beta/neuregulin 1 beta
- ErbB4/ErbB4/neuregulin 1 beta/neuregulin 1 beta/GRB2/SHC activates or gives rise to (+) ERK1-2-active
- ERK1-2-active promotes (+) neuron projection morphogenesis (process)
- PI3K Class IA family promotes (+) chemotaxis (process); dendrite morphogenesis (process)
- PI3K Class IA family suppresses (-) apoptosis (process)
- ErbB4 ectodomain 1-651 is released or formed from ADAM17, ErbB4 CYT2/ErbB4 CYT2/neuregulin 1 beta/neuregulin 1 beta, ErbB4/ErbB4/neuregulin 1 beta/neuregulin 1 beta, ErbB4/ErbB2/neuregulin 1 beta
- NRG1 is released or formed from ErbB4 CYT2/ErbB4 CYT2/neuregulin 1 beta/neuregulin 1 beta, ErbB4/ErbB4/neuregulin 1 beta/neuregulin 1 beta, ErbB4/ErbB2/neuregulin 1 beta
- ErbB4/ErbB4/neuregulin 1 beta/neuregulin 1 beta/Fyn is a complex of FYN, ErbB4/ErbB4/neuregulin 1 beta/neuregulin 1 beta
- ErbB4/ErbB4/neuregulin 1 beta/neuregulin 1 beta/Fyn activates or gives rise to (+) GRIN2B
- STAT5B (dimer) is a complex of ErbB4/ErbB4/neuregulin 1 beta/neuregulin 1 beta, STAT5B
- STAT5B (dimer) activates or gives rise to (+) STAT5B (dimer)
- E4ICDs 0-0 activates or gives rise to (+) STAT5A (dimer); E4ICDs 0-0; YAP1
- E4ICDs 0-0 activates transcription of (+) WWP1
- E4ICDs 0-0 promotes (+) degradation (process); proteasomal ubiquitin-dependent protein catabolic process (process)
- E4ICDs/ETO2 is a complex of CBFA2T3, E4ICDs 0-0
- WWOX/E4ICDs is a complex of WWOX, E4ICDs 0-0
- WWOX/E4ICDs inhibits (-) YAP1
- WWP1 activates or gives rise to (+) ErbB4/ErbB4/neuregulin 1 beta/neuregulin 1 beta; ErbB4 m80 652-1308
- ErbB4 m80 652-1308 is released or formed from ErbB4/ErbB4/neuregulin 1 beta/neuregulin 1 beta, ErbB4/ErbB2/neuregulin 1 beta
- ErbB4 m80 652-1308 activates or gives rise to (+) E4ICDs 0-0
- ErbB4 m80 652-1308 promotes (+) proteasomal ubiquitin-dependent protein catabolic process (process)
- E4ICDs/TAB2/NCoR1 is a complex of NCOR1, MAP3K7IP2, E4ICDs 0-0
- E4ICDs/TAB2/NCoR1 activates or gives rise to (+) E4ICDs/TAB2/NCoR1
- E4ICDs/TAB2/NCoR1 suppresses (-) glial cell differentiation (process)
- STAT5A (dimer) is a complex of ErbB4/ErbB4/HBEGF/HBEGF/Prolactin receptor/Prolactin receptor/Prolactin/JAK2, STAT5A
- STAT5A (dimer) activates or gives rise to (+) STAT5A (dimer)
- STAT5A (dimer) promotes (+) epithelial cell differentiation (process)